Regulon: Zur regulon
Species: Corynebacterium glutamicum ATCC 13032
Database: RegPrecise 3
Biological process: Zinc homeostasis
Effector: Zinc ion, (Zn2+)
Regulator family: FUR
Regulator locus tag: cg2502
Regulog: Zur - Corynebacteriaceae
Regulator type: Transcription factor
Regulation mode: repressor
Size: 10 genes in 7 operons
Method: comparative genomics reconstruction; positions are relative to the first gene's start codon

Regulated operons:
- znuC2. Site: AAATGATAACCGTTATCATTA at -25 (score 5.9). Genes: znuC2 (cg0043): zinc ABC transporter, ATP-binding protein.
- cg0795. Sites: TTTTGGGAATCATTTTCAATA at -105 (score 5.3); TAATGGAAATTGTTTTCAATA at -60 (score 6.1). Genes: cg0795: FAD-dependent pyridine nucleotide-disulphide oxidoreductase.
- mntA-cg0040. Sites: TATTGACAAAGAGTGCCATTA at -40 (score 5.3); TACTGAAAGACATTTTCAATA at 4 (score 5.3). Genes: mntA (cg0041): putative manganese ABC transporter, substrate-binding protein; cg0040: putative secreted protein.
- adhA. Site: AATTGAAAAACATTTCCATTA at -317 (score 5.7). Genes: adhA (cg3107): Zn-dependent alcohol dehydrogenase( EC:1.1.1.1 ).
- DIP0441. Sites: TAATGATAACGGTTATCATTT at -25 (score 5.9); TAACGGTTATCATTTTCAAAT at -19 (score 4.2). Genes: DIP0441 (cg0042): putative ABC transport system, permease protein.
- znuA-znuC-znuB. Site: TGTTGACATCCTTTTTCAATA at -38 (score 5.4). Genes: znuA (cg2911): Zinc ABC transporter, periplasmic-binding protein ZnuA; znuC (cg2912): Zinc ABC transporter, ATP-binding protein ZnuC; znuB (cg2913): Zinc ABC transporter, inner membrane permease protein ZnuB.
- yciC. Sites: TATTGAAAACAATTTCCATTA at -79 (score 6.1); TATTGAAAATGATTCCCAAAA at -34 (score 5.3). Genes: yciC (cg0794): Putative metal chaperone, involved in Zn homeostasis, GTPase of COG0523 family.
